Organism: Homo sapiens

Regulation collected from pathway and interaction resources:
1. FLT4 (Vascular endothelial growth factor receptor 3) acts on [this gene product] [Cellinker; PMID 32589946]
2. HLA-C (HLA class I histocompatibility antigen, C alpha chain) activates [this gene product] [Cellinker, Wang; PMID 28685972]
3. Signalling regulators without a cited paper, each activates [this gene product]: HLA-A, HLA-B, HLA-E, HLA-F, HLA-G [Wang]

Intercellular roles and location: cell adhesion, cell surface, extracellular, plasma membrane, plasma membrane transmembrane, receptor, transmembrane, transmembrane predicted

Target: KIR2DS5
Identifier: Q14953
Protein name: Killer cell immunoglobulin-like receptor 2DS5